Type: phenotype
Organism: Homo sapiens

Curated causal relations that act on it:
1. Class I MHC:Antigen (complex: peptide antigen, Class I MHC) up-regulates [this phenotype] (indirect).
  Evidence (PMID 31810556; Homo sapiens): High-affinity peptide/MHC class I complexes that successfully pass the aforementioned "quality controls" will be transported through the Golgi apparatus to the cell membrane to elicit antigen-specific CD8+ T cell responses.

Regulated entity: Cytotoxic_T-lymphocyte_activation
Identifier: SIGNOR-PH195